Pathway figure: Signaling pathways activated by BCR-ABL
Paper: Hsp90 Inhibitors for the Treatment of Chronic Myeloid Leukemia. Kalubai Vari Khajapeer, et al. Leuk Res Treatment. 2015;2015:757694. PMC4681826, F1
Possible Homo sapiens genes, matched automatically to the figure's text: GRB2, CRK, CBL, CRKL, GAB2, MDM2, BAD

Caption: Signaling pathways activated by BCR-ABL. (a) BCR-ABL activates GRB-2/SOS which in turn activates RAS. Active RAS activates RAF. Active RAF stimulates MEK1, which in turn activates ERK1/2. Activation of Ras pathway by BCR-ABL aids CML cells proliferation. On the other hand, activated GRB-2/SOS stimulates GAB2 which activates PI3-K pathway. (b) BCR-ABL phosphorylates adaptor proteins like CRK and CRKL leading to the activation of PI3-K. PI3-K phosphorylates PIP2 to PIP3 which in turn activates AKT. AKT inhibits p27 leading to CML cells proliferation. AKT phosphorylates MDM2, which in turn inhibit p53. AKT activates NFκB via phosphorylation of IKK and IkBα. AKT inhibits p-BAD. Activation of NFκB and inhibition of p53 and BAD by AKT evade apoptosis and promote CML cells survival. (c) BCR-ABL phosphorylates STAT5 which also aid in evading apoptosis of CML cells. (d) BCR-ABL phosphorylate cytoskeleton proteins resulting in increased cellular motility and reduced adhesion to extracellular matrix of bone marrow.
